serine-type anaerobic sulfatase-maturating enzyme
Rhea reaction RHEA:17609

Enzyme classification: EC 1.1.98.7, serine-type anaerobic sulfatase-maturating enzyme
Equation: L-seryl-[sulfatase] + S-adenosyl-L-methionine = 3-oxo-L-alanyl-[sulfatase] + 5'-deoxyadenosine + L-methionine + H(+)
Left side:
- L-seryl-[sulfatase]: GENERIC:15882; reactive part L-serine residue (CHEBI:29999)
- S-adenosyl-L-methionine [S-adenosyl-L-methionine zwitterion]: CHEBI:59789; formula C15H23N6O5S, charge 1; SMILES C[S+](CC[C@H]([NH3+])C(=O)[O-])C[C@H]1O[C@@H](n2cnc3c(N)ncnc32)[C@H](O)[C@@H]1O
Right side:
- 3-oxo-L-alanyl-[sulfatase]: GENERIC:12901; reactive part L-3-oxoalanine residue (CHEBI:85621)
- 5'-deoxyadenosine: CHEBI:17319; formula C10H13N5O3, charge 0; SMILES C[C@H]1O[C@@H](n2cnc3c(N)ncnc32)[C@H](O)[C@@H]1O
- L-methionine [L-methionine zwitterion]: CHEBI:57844; formula C5H11NO2S, charge 0; SMILES CSCC[C@H]([NH3+])C(=O)[O-]
- H(+) [hydron]: CHEBI:15378; formula H, charge 1; SMILES [H+]
Reaction SMILES (left to right): *N[C@@H](CO)C(*)=O.C[S+](CC[C@H]([NH3+])C(=O)[O-])C[C@H]1O[C@@H](N2C=NC3=C2N=CN=C3N)[C@H](O)[C@@H]1O>>*N[C@H](C(*)=O)C([H])=O.C[C@H]1O[C@@H](N2C=NC3=C(N)N=CN=C32)[C@H](O)[C@@H]1O.CSCC[C@H]([NH3+])C(=O)[O-].[H+]
Status: approved, chemically balanced.
Cross-references: MetaCyc RXN-20179; KEGG R12569

Enzymes curated in Swiss-Prot (3 proteins, 3 organisms):
- Bacteroides thetaiotaomicron (strain ATCC 29148 / DSM 2079 / JCM 5827 / CCUG 10774 / NCTC 10582 / VPI-5482 / E50): chuR, Serine-type anaerobic sulfatase-maturating enzyme (Q02550; experimental; PMID:18408004)
- Klebsiella pneumoniae: atsB, Serine-type anaerobic sulfatase-maturating enzyme (Q9X758; experimental; PMID:14749327, PMID:18558715, PMID:10336424)
- Klebsiella aerogenes (Enterobacter aerogenes): atsB, Serine-type anaerobic sulfatase-maturating enzyme (P20714; by similarity)

Literature: PMID:14749327, PMID:18558715, PMID:10336424
